PTF1-L complex (Ptf1a, Tcf3, Rbpjl)
Organism: Rattus norvegicus
Source: CORUM 5.0

Subunits:
- Ptf1a
- Rbpjl
- Tcf3